Organism: Actinobacillus pleuropneumoniae serotype 5b (strain L20)

Member: Glycogen synthase, gene glgA (APL_0349), UniProt A3MZ67, EC 2.4.1.21
  [(1->4)-alpha-D-glucosyl](n) + ADP-alpha-D-glucose = [(1->4)-alpha-D-glucosyl](n+1) + ADP + H(+) [RHEA:18189]
  Function: Synthesizes alpha-1,4-glucan chains using ADP-glucose.
  Evidence for the pathway: by sequence model
Member: 1,4-alpha-glucan branching enzyme GlgB, gene glgB (APL_0346), UniProt A3MZ64, EC 2.4.1.18
  Transfers a segment of a (1->4)-alpha-D-glucan chain to a primary hydroxy group in a similar glucan chain.
  Function: Catalyzes the formation of the alpha-1,6-glucosidic linkages in glycogen by scission of a 1,4-alpha-linked oligosaccharide from growing alpha-1,4-glucan chains and the subsequent attachment of the oligosaccharide to the alpha-1,6 position.
  Evidence for the pathway: by sequence model

Pathway: glycogen biosynthesis (glycan biosynthesis) in Actinobacillus pleuropneumoniae serotype 5b (strain L20).
